Pathway figure: Irisin in the regulation of MSC proliferation and differentiation
Paper: Irisin in the modulation of bone and cartilage homeostasis: a review on osteoarthritis relief potential. Mengtong Zhang, et al. Front Physiol. 2025;16(NA). PMC12043700, F2
Text mining of the figure suggests these Homo sapiens genes: BMP2, BMPR2, SMAD9, SMAD5, SMAD1, MTOR, COL2A1, RUNX2, ACAN, SOX9, SOST, CTNNB1, ATG5, ATG12, CEBPA, FABP4

Caption: Role of irisin in the regulation of MSC proliferation and differentiation. Irisin upregulates autophagy through activation of the Atg12-Atg5-Atg16 L complex and activates the Wnt/β-catenin pathway, thereby inhibiting lipogenic differentiation and promoting osteogenic differentiation. Irisin exerts its regulatory effects on osteogenic differentiation also through the AMPK/BMP/SMAD pathway. In addition, Irisin promotes chondrogenic differentiation through the PI3K/Akt/mTOR pathway. By regulating the differentiation process of MSCs, Irisin mitigates metabolic disruptions in OA cartilage and subchondral bone, sustaining architecture and promoting repair
